RHEA:79811: a ganglioside GD1b + acetyl-CoA = a ganglioside Ac-O-7-GD1b + CoA

Participants:
- a ganglioside GD1b [β-D-galactosyl-(1→3)-N-acetyl-β-D-galactosaminyl-(1→4)-[α-N-acetylneuraminosyl-(2→8)-α-N-acetylneuraminosyl-(2→3)]-β-D-galactosyl-(1→4)-β-D-glucosyl-(1↔1')-ceramide(2−)]: CHEBI:82939; formula C52H82N4O39R2, charge -2; SMILES *C(=O)N[C@@H](CO[C@@H]1O[C@H](CO)[C@@H](O[C@@H]2O[C@H](CO)[C@H](O[C@@H]3O[C@H](CO)[C@H](O)[C@H](O[C@@H]4O[C@H](CO)[C@H](O)[C@H](O)[C@H]4O)[C@H]3NC(C)=O)[C@H](O[C@]3(C(=O)[O-])C[C@H](O)[C@@H](NC(C)=O)[C@H]([C@H](O)[C@@H](CO)O[C@]4(C(=O)[O-])C[C@H](O)[C@@H](NC(C)=O)[C@H]([C@H](O)[C@H](O)CO)O4)O3)[C@H]2O)[C@H](O)[C@H]1O)[C@@H](*)O
- acetyl-CoA [acetyl-CoA(4−)]: CHEBI:57288; formula C23H34N7O17P3S, charge -4; SMILES CC(=O)SCCNC(=O)CCNC(=O)[C@H](O)C(C)(C)COP(=O)([O-])OP(=O)([O-])OC[C@H]1O[C@@H](n2cnc3c(N)ncnc32)[C@H](O)[C@@H]1OP(=O)([O-])[O-]
- a ganglioside Ac-O-7-GD1b [β-D-galactosyl-(1→3)-N-acetyl-β-D-galactosaminyl-(1→4)-[N-acetyl-7-O-acetylneuraminosyl-(2→8)-α-N-acetylneuraminosyl-(2→3)]-β-D-galactosyl-(1→4)-β-D-glucosyl-(1↔1')-ceramide(2−)]: CHEBI:230548; formula C54H84N4O40R2, charge -2; SMILES [1*][C@@H](O)[C@H](CO[C@@H]1O[C@H](CO)[C@@H](O[C@@H]2O[C@H](CO)[C@H](O[C@@H]3O[C@H](CO)[C@H](O)[C@H](O[C@@H]4O[C@H](CO)[C@H](O)[C@H](O)[C@H]4O)[C@H]3NC(C)=O)[C@H](O[C@]3(C(=O)[O-])C[C@H](O)[C@@H](NC(C)=O)[C@H]([C@H](O)[C@@H](CO)O[C@]4(C(=O)[O-])C[C@H](O)[C@@H](NC(C)=O)[C@H]([C@H](OC(C)=O)[C@H](O)CO)O4)O3)[C@H]2O)[C@H](O)[C@H]1O)NC([2*])=O
- CoA [coenzyme A(4−)]: CHEBI:57287; formula C21H32N7O16P3S, charge -4; SMILES CC(C)(COP(=O)([O-])OP(=O)([O-])OC[C@H]1O[C@@H](n2cnc3c(N)ncnc32)[C@H](O)[C@@H]1OP(=O)([O-])[O-])[C@@H](O)C(=O)NCCC(=O)NCCS
Reaction SMILES (left to right): *C(=O)N[C@@H](CO[C@@H]1O[C@H](CO)[C@@H](O[C@@H]2O[C@H](CO)[C@H](O[C@@H]3O[C@H](CO)[C@H](O)[C@H](O[C@@H]4O[C@H](CO)[C@H](O)[C@H](O)[C@H]4O)[C@H]3NC(C)=O)[C@H](O[C@]3(C(=O)[O-])C[C@H](O)[C@@H](NC(C)=O)[C@]([H])([C@H](O)[C@@H](CO)O[C@]4(C(=O)[O-])C[C@H](O)[C@@H](NC(C)=O)[C@]([H])([C@H](O)[C@H](O)CO)O4)O3)[C@H]2O)[C@H](O)[C@H]1O)[C@@H](*)O.CC(=O)SCCNC(=O)CCNC(=O)[C@H](O)C(C)(C)COP(=O)([O-])OP(=O)([O-])OC[C@H]1O[C@@H](N2C=NC3=C2N=CN=C3N)[C@H](O)[C@@H]1OP(=O)([O-])[O-]>>[1*][C@@H](O)[C@H](CO[C@@H]1O[C@H](CO)[C@@H](O[C@@H]2O[C@H](CO)[C@H](O[C@@H]3O[C@H](CO)[C@H](O)[C@H](O[C@@H]4O[C@H](CO)[C@H](O)[C@H](O)[C@H]4O)[C@H]3NC(C)=O)[C@H](O[C@]3(C(=O)[O-])C[C@H](O)[C@@H](NC(C)=O)[C@]([H])([C@H](O)[C@@H](CO)O[C@]4(C(=O)[O-])C[C@H](O)[C@@H](NC(C)=O)[C@]([H])([C@H](OC(C)=O)[C@H](O)CO)O4)O3)[C@H]2O)[C@H](O)[C@H]1O)NC([2*])=O.CC(C)(COP(=O)([O-])OP(=O)([O-])OC[C@H]1O[C@@H](N2C=NC3=C2N=CN=C3N)[C@H](O)[C@@H]1OP(=O)([O-])[O-])[C@@H](O)C(=O)NCCC(=O)NCCS
Status: preliminary, chemically balanced.
General form of 1 reaction(s):
- a ganglioside GD1b (d18:1(4E)) + acetyl-CoA = a ganglioside Ac-O-7-GD1b(d18:1(4E)) + CoA (RHEA:79939)

Literature: PMID:23226505
